enabled by paf1 Drer
GO-CAM causal activity model. Organism: Danio rerio.
Gene products: paf1

Activities:
1. activity of paf1 [PMID 31784460]
   part of: neural crest cell development [PMID 31784460]